MNXR182639: Digalactosyldiacylglycerol synthase

Reaction: UDP + 1-18:1-2-16:0-digalactosyldiacylglycerol = UDP-alpha-D-galactose + 1-18:1-2-16:2-monogalactosyldiacylglycerol
Not balanced or not checked.
EC numbers: 2.4.1.241 (digalactosyldiacylglycerol synthase)

The same reaction in each source database:
- ModelSEED rxn38949 (Digalactosyldiacylglycerol synthase; RXN-1225.c.chlamyexp.CPD-8077_CPD-8160): UDP-galactose + 4 H+ + 1-(9Z-octadecenoyl)-2-(7Z,10Z-hexadecadienoyl)-3-O-beta-D-galactosyl-sn-glycerol = UDP + 1-18:1-2-16:0-digalactosyldiacylglycerol
